Relations of Homo sapiens LY6E in Comparative Toxicogenomics Database, through Pathway Commons
Pathway Commons computed the links between genes from records about chemicals. Many just mean that two genes share a chemical or a treatment in the cited papers.

LY6E has its expression controlled by IFNA1 [PMID 20370541]; IFNA13 [PMID 20370541]; TGFB1 [PMID 30165855].
LY6E is affected by 17beta-estradiol [PMID 15289156, 21185374, 30077407, 30165855, 32145629]; 2,2',4,4'-Tetrabromodiphenyl ether [PMID 23146750]; 2-bromohexadecanoic acid [PMID 30076181]; 3-methylcholanthrene [PMID 20348232]; 6alpha-methylprednisolone [PMID 19192274]; Arsenic Trioxide [PMID 11133770, 15894607]; CGP 52608 [PMID 28238834]; Copper [PMID 20971185]; Resveratrol [PMID 23557933]; S-(1,2-dichlorovinyl)-L-cysteine [PMID 35811015]; Selenium [PMID 19244175]; Vitamin E [PMID 19244175]; all-trans-retinoic acid [PMID 11133770, 15498508, 15894607, 16140954, 30076181, 33167477]; atrazine [PMID 22378314]; azathioprine [PMID 19192274]; benzo[a]pyrene [PMID 27901495]; bis(2-ethylhexyl) phthalate [PMID 31163220]; bisphenol A [PMID 29275510, 32156529, 33221593]; cadmium atom [PMID 21120746]; cadmium dichloride [PMID 24982889, 25993096, 26472689]; cisplatin [PMID 27392435]; cobalt dichloride [PMID 19376846]; cyclosporin A [PMID 20106945, 22147139, 25562108]; diclofenac [PMID 19192274, 26934552]; doxorubicin [PMID 29803840].
LY6E is affected by hydroquinone [PMID 31256213]; methotrexate [PMID 19192274]; methyl methanesulfonate [PMID 23649840]; paracetamol [PMID 29067470, 33387578]; perfluorooctane-1-sulfonic acid [PMID 27153767]; perfluorooctanoic acid [PMID 37738295]; phenobarbital [PMID 19159669]; piroxicam [PMID 19192274]; potassium chromate [PMID 22714537]; prednisolone [PMID 19192274]; sodium arsenite [PMID 12377979, 34032870]; sodium aurothiomalate [PMID 19192274]; sunitinib [PMID 31533062]; tamibarotene [PMID 15498508]; temozolomide [PMID 31758290]; thiophenes [PMID 16140954]; zidovudine [PMID 20370541].
LY6E is in a complex with AHR; RORA.